Organism: Bos taurus
Type: enzyme
General function: Involved in protein binding
Specific function: Together with the cullin protein ANAPC2, constitutes the catalytic component of the anaphase promoting complex/cyclosome (APC/C), a cell cycle-regulated E3 ubiquitin ligase that controls progression through mitosis and the G1 phase of the cell cycle. The APC/C complex acts by mediating ubiquitination and subsequent degradation of target proteins: it mainly mediates the formation of 'Lys-11'-linked polyubiquitin chains and, to a lower extent, the formation of 'Lys-48'- and 'Lys-63'-linked polyubiquitin chains. May recruit the E2 ubiquitin-conjugating enzymes to the complex (By similarity).

Associated metabolites:
Zinc

Pathways:
Protein modification; Protein ubiquitination

Protein: Anaphase-promoting complex subunit 11 (gene ANAPC11, UniProt Q3ZCF6, BMDBP02488)